Lipid IV(A) biosynthesis in Rippkaea orientalis (strain PCC 8801 / RF-1) (Cyanothece sp. (strain PCC 8801))

Class: Glycolipid biosynthesis

Sub-pathway: lipid IV(A) from (3R)-3-hydroxytetradecanoyl-[acyl-carrier-protein] and UDP-N-acetyl-alpha-D-glucosamine
Step 1 of 6: Acyl-[acyl-carrier-protein]--UDP-N-acetylglucosamine O-acyltransferase, gene lpxA (PCC8801_1665), UniProt B7JW27, EC 2.3.1.129
  a (3R)-hydroxyacyl-[ACP] + UDP-N-acetyl-alpha-D-glucosamine = a UDP-3-O-[(3R)-3-hydroxyacyl]-N-acetyl-alpha-D-glucosamine + holo-[ACP] [RHEA:67812]
  Location: Cytoplasm
  Function: Involved in the biosynthesis of lipid A, a phosphorylated glycolipid that anchors the lipopolysaccharide to the outer membrane of the cell.
  Evidence for the pathway: by sequence model
